12-Hydroxydodecanoic acid (cpd05232) in ModelSEED biochemistry

formula C12H23O3, charge -1, mass 215.0; SMILES O=C([O-])CCCCCCCCCCCO; InChIKey ZDHCZVWCTKTBRY-UHFFFAOYSA-M

Synonyms: 12-OH dodecanoate; 12-OH laurate; 12-hydroxydodecanoate; 12-hydroxylaurate; 12-hydroxylauric acid; omega-Hydroxydodecanoic acid; omega-OH dodecanoate; omega-hydroxy laurate

KEGG C08317; MetaCyc CPD-12282; ChEBI 36204

Formed in:
- NADPH + O2 + H+ + ddca => H2O + NADP + 12-Hydroxydodecanoic acid (rxn21636, EC 1.14.13.-)
- NADH + O2 + H+ + ddca => H2O + NAD + 12-Hydroxydodecanoic acid (rxn21647, EC 1.14.13.-)
- O2 + ddca + Reduced flavin <=> H2O + H+ + 12-Hydroxydodecanoic acid + Flavin (rxn45187)
- O2 + ddca + reduced [NADPH--hemoprotein reductase] <=> H2O + H+ + 12-Hydroxydodecanoic acid + oxidized [NADPH--hemoprotein reductase] (rxn50910)
Consumed in:
- NAD + 12-Hydroxydodecanoic acid <=> NADH + H+ + 12-oxododecanoate (rxn54970)